large subunit ribosomal protein L48
KEGG ortholog K17429
Symbol: MRPL48

Pathways:
Ribosome (map03010)

Functional classification:
KEGG Orthology (KO) > Brite Hierarchies > Protein families: genetic information processing > Ribosome
Ribosome > Ribosomal proteins > Mitochondria/ Chloroplast > Large subunit
Ribosomal proteins [br01610.html] > Ribosomal proteins in prokaryotes and eukaryotes

Genes in model organisms:
Homo sapiens (human): MRPL48
Mus musculus (house mouse): Mrpl48
Drosophila melanogaster (fruit fly): mRpL48
Caenorhabditis elegans (nematode): mrpl-48
Rattus norvegicus (rat): Mrpl48
Danio rerio (zebrafish): mrpl48

Cross-references:
GO: 0005762

References:
Koc EC et al. The large subunit of the mammalian mitochondrial ribosome. Analysis of the complement of ribosomal proteins present. J Biol Chem 276:43958-69 (2001) PMID:11551941
